Reaction: Chanoclavine-I aldehyde + H+ <=> 6,8-Dimethyl-6,7,8,9-tetradehydroergoline + H2O
KEGG reaction R12094

[Equation]
Chanoclavine-I aldehyde + H+ <=> 6,8-Dimethyl-6,7,8,9-tetradehydroergoline + H2O

[Compounds]
  H2O (C00001, H2O)
  H+ (C00080, H)
  Chanoclavine-I aldehyde (C20379, C16H18N2O)
  6,8-Dimethyl-6,7,8,9-tetradehydroergoline (C20457, C16H17N2)

[Pathways]
  Indole alkaloid biosynthesis (map00901)
  Biosynthesis of secondary metabolites (map01110)

[Comment]
  spontaneous

[References]
  Matuschek M et al. New insights into ergot alkaloid biosynthesis in Claviceps purpurea: an agroclavine synthase EasG catalyses, via a non-enzymatic adduct with reduced glutathione, the conversion of chanoclavine-I aldehyde to agroclavine. Org Biomol Chem 9:4328-35 (2011) PMID:21494745
